Regulon: DESPIG_02495 regulon
Organism: Desulfovibrio piger ATCC 29098
Source: RegPrecise 3
Regulator type: Transcription factor
Size: 2 genes in 1 operons
Method: comparative genomics reconstruction; positions are relative to the first gene's start codon
Regulator family: ArsR
Regulator locus tag: DESPIG_02495
Regulog: DESPIG_02495 - Desulfovibrionales

Regulated operons:
Operon DESPIG_02495-DESPIG_02496
  Sites: TAAAACTATAAAACTAGTTTTT at -89 (score 6.3); TAAAACTAGTTTTTTAGTTGAC at -81 (score 6.8); TGAAACTACTTTTTTAGTTTGA at -55 (score 6.8)
  DESPIG_02495: transcriptional regulator, ArsR family
  DESPIG_02496: MFS transporter, AMP-dependent synthetase/ligase
